prot protease

Organism: Plasmodium falciparum 3D7
Source: Malaria Parasite Metabolic Pathways (MPMP)

Proteins in the map:
- PF3D7_0808200: plasmepsin X
- PF3D7_1474000: probable protein, unknown function
- PF3D7_0106700: small ribosomal subunit assembling AARP2 protein asparagine and aspartate rich protein 2
- PF3D7_0203800: conserved Plasmodium protein, unknown function
- PF3D7_1408100: plasmepsin III histo-aspartic protease
- PF3D7_1457200: thioredoxin 1
- PF3D7_1457000: signal peptide peptidase
- PF3D7_0903100: protein RER1, putative
- PF3D7_0905900: coatomer subunit beta, putative
- PF3D7_1248200: RNA-binding protein, putative
- PF3D7_1346100: protein transport protein SEC61 subunit alpha
- PF3D7_0210000: secretory complex protein 61 gamma subunit
- PF3D7_0822300: small nuclear ribonucleoprotein G, putative
- PF3D7_0708100: DNA-directed RNA polymerases I, II, and III subunit RPABC5, putative
- PF3D7_1364800: DNA-directed RNA polymerases I, II, and III subunit RPABC1, putative
- PF3D7_0708900
- PF3D7_0102900
- PF3D7_1206200: eukaryotic translation initiation factor 3 subunit C, putative
- PF3D7_0612100
- PF3D7_1353600: ER lumen protein retaining receptor
- PF3D7_0110400: DNA-directed RNA polymerase II subunit RPB9, putative
- PF3D7_1003300: N-terminal acetyltransferase A complex catalytic subunit ARD1, putative
- PF3D7_1007900: eukaryotic translation initiation factor 3 subunit d, putative
- PF3D7_1125500: small nuclear ribonucleoprotein Sm D1, putative
- PF3D7_1428300: proliferation-associated protein 2g4, putative
- PF3D7_1472100: protein transport protein YIP1, putative
- PF3D7_1116600: dolichyl-diphosphooligosaccharide--protein glycosyltransferase subunit STT3, putative
- PF3D7_0308900
- PF3D7_1143400
- PF3D7_1129200: 26S proteasome regulatory subunit RPN7, putative
- PF3D7_0827900: protein disulfide isomerase
- PF3D7_1243800: WD repeat-containing protein 82, putative
- PF3D7_0212300
- PF3D7_0406100: V-type proton ATPase subunit B
- PF3D7_0319600
- PF3D7_1126000: threonine--tRNA ligase
- PF3D7_1206700: eukaryotic translation initiation factor 5, putative
- PF3D7_0725200: mago nashi protein homologue, putative
- PF3D7_0528200: eukaryotic translation initiation factor 3 subunit E, putative
- PF3D7_0516200
- PF3D7_1368200: ABC transporter E family member 1, putative
- PF3D7_1222300: endoplasmin, putative
- PF3D7_1414800: small nuclear ribonucleoprotein-associated protein B, putative
- PF3D7_1104000: phenylalanine--tRNA ligase beta subunit
- PF3D7_1128200: multiprotein bridging factor type 1, putative
- PF3D7_1412800: peptide N-myristoyltransferase glycylpeptide N-tetradecanoyltransferase
- PF3D7_1431600: succinyl-CoA ligase [ADP-forming] subunit beta
- PF3D7_1304700: cyclin
- PF3D7_1357800: T-complex protein 1 subunit delta, tcp-1-delta
- PF3D7_0909800
- PF3D7_0807800: 26S proteasome regulatory subunit RPN10, putative
- PF3D7_0528100
- PF3D7_0710600: 60S ribosomal protein L34
- PF3D7_0517600
- PF3D7_1021600: deoxyribose-phosphate aldolase, putative
- PF3D7_1458900: golgi apparatus membrane protein TVP23, putative
- PF3D7_0507100: 60S ribosomal protein L4
- PF3D7_0108000
- PF3D7_1115300: falcipain 2' cysteine proteinase falcipain 2b
- PF3D7_0911900: inhibitor of cysteine proteases falstatin
- PF3D7_1346300
- PF3D7_1358100: sas10 domain-containing protein, putative
- PF3D7_1434300: Hsp70/Hsp90 organizing protein
- PF3D7_0306200: activator of Hsp90 ATPase, AHA1
- PF3D7_0527000: DNA replication licensing factor MCM3, putative
- PF3D7_1115400: cysteine proteinase falcipain 3
- PF3D7_1312900: eukaryotic translation initation factor 4 gamma
- PF3D7_1115700: cysteine proteinase falcipain 2a falcipain 2
- PF3D7_0802000: glutamate dehydrogenase, putative
- PF3D7_1139100: RNA-binding protein, putative
- PF3D7_1476500: probable protein, unknown function
- PF3D7_0207600: serine repeat antigen 5
- PF3D7_0422200
- PF3D7_0604500
- PF3D7_0606000
- PF3D7_0919900: regulator of chromosome condensation, putative
- PF3D7_1116700: dipeptidyl aminopeptidase 1 cathepsin C, homolog
- PF3D7_1014600: transcriptional coactivator ADA2
- PF3D7_1026600: Armadillo-type fold
- PF3D7_0207400: serine repeat antigen 7
- PF3D7_0719300: actin-related protein arp6
- PF3D7_0828500: translation initiation factor eIF-2B subunit alpha, putative
- PF3D7_1015900: enolase
- PF3D7_1441400: FACT complex subunit SSRP1, putative
- PF3D7_0113000: glutamic acid-rich protein
- PF3D7_0217500: Calcium-dependent protein kinases; CDPK1
- PF3D7_0207500: serine repeat antigen 6
- PF3D7_1119300: splicing factor U2AF small subunit, putative
- PF3D7_1424400: 60S ribosomal protein L7-3, putative
- PF3D7_1121600: parasitophorous vacuole membrane antigen QF 116 exported protein 1 circumsporozoite-related antigen
- PF3D7_0703500: erythrocyte membrane-associated antigen
- PF3D7_0731500
- PF3D7_1013900: translation initiation factor eIF-2B subunit delta, putative
- PF3D7_1023900
- PF3D7_1025000
- PF3D7_1134000: PfHsp70-3
- PF3D7_1301200: glycophorin binding protein
- PF3D7_1404900: conserved Plasmodium protein, unknown function
- PF3D7_1434200: calmodulin
- PF3D7_1436300
- PF3D7_1446500: Nup313
- PF3D7_1478600: EMP1-trafficking protein
- PF3D7_0302000
- PF3D7_0404700: dipeptidyl aminopeptidase 3
- PF3D7_0411000: conserved Plasmodium protein, unknown function
- PF3D7_0500800
- PF3D7_0501200
- PF3D7_0505800: small ubiquitin-related modifier
- PF3D7_0511500: RNA pseudouridylate synthase, putative
- PF3D7_0522400: conserved Plasmodium protein, unknown function
- PF3D7_0628700: conserved Plasmodium protein, unknown function
- PF3D7_0904900: copper-transporting ATPase
- PF3D7_0914100: conserved Plasmodium protein, unknown function
- PF3D7_0919000: nucleosome assembly protein
- PF3D7_0937800
- PF3D7_0207700
- PF3D7_0702100
- PF3D7_0722200
- PF3D7_1035400: merozoite surface protein 3
- PF3D7_1443100: conserved Plasmodium protein, unknown function
- PF3D7_1471100: exported protein 2
- PF3D7_1117100: ubiquitin carboxyl-terminal hydrolase uch54
- PF3D7_1368100: 26S proteasome regulatory subunit RPN11, putative
- PF3D7_0312300
- PF3D7_0205900: 26S proteasome regulatory subunit RPN1, putative
- PF3D7_1466300: 26S proteasome regulatory subunit RPN2, putative
- PF3D7_1017900: 26S proteasome regulatory subunit p55, putative
- PF3D7_1338100
- PF3D7_1470900: proteasome subunit beta type-2, putative
- PF3D7_0518300: proteasome subunit beta type-1, putative
- PF3D7_1460400: ubiquitin carboxyl-terminal hydrolase isozyme L3
- PF3D7_1211800: polyubiquitin
- PF3D7_0627500: protein DJ-1
- PF3D7_0603200: mitochondrial chaperone BCS1, putative
- PF3D7_1313000: ubiquitin-like protein nedd8 Get5
- PF3D7_1365900: ubiquitin-60S ribosomal protein L40
- PF3D7_1128700: GPI-anchor transamidase
- PF3D7_1341600
- PF3D7_1210900: GPI mannosyltransferase I
- PF3D7_0618900: phosphatidylinositol N-acetylglucosaminyltransferase subunit GPI1
- PF3D7_0303000: N-ethylmaleimide-sensitive fusion protein
- PF3D7_1141600: dolichol-phosphate mannosyltransferase
- PF3D7_1438400: metacaspase-2
- PF3D7_1344900: conserved Plasmodium protein, unknown function
- PF3D7_0726500
- PF3D7_1324200: micro-fibrillar-associated protein, putative
- PF3D7_0711000: AAA family ATPase, CDC48 subfamily
- PF3D7_0822900: phil1-interacting candidate pic2
- PF3D7_1335400: reticulocyte binding protein 2 homologue a
- PF3D7_1402500: ribosomal protein s27a, putative
- PF3D7_0629700: SET domain protein, putative
- PF3D7_1235300: CCR4-NOT transcription complex subunit 4, putative
- PF3D7_1317000: U4/U6.U5 tri-snRNP-associated protein 2, putative
- PF3D7_0516700: ubiquitin carboxyl-terminal hydrolase 2, putative
- PF3D7_1367100: U1 small nuclear ribonucleoprotein 70 kda homolog, putative
- PF3D7_1003800
- PF3D7_0413900: ubiquitin carboxyl-terminal hydrolase 13, putative
- PF3D7_1439900: triosephosphate isomerase
- PF3D7_0608700: T-complex protein 1 subunit zeta
- PF3D7_0818200: 14-3-3 protein
- PF3D7_1462800: glyceraldehyde-3-phosphate dehydrogenase
- PF3D7_0527200: ubiquitin carboxyl-terminal hydrolase 14
- PF3D7_0912900: 26S proteasome regulatory subunit RPN8, putative
- PF3D7_0507600: protein caf40, putative
- PF3D7_1008400: 26S protease regulatory subunit 4, putative
- PF3D7_0413600: 26S protease regulatory subunit 6B, putative; 26S proteasome AAA-ATPase subunit RPT3
- PF3D7_1248900: 26S protease regulatory subunit 8, putative
- PF3D7_1130400: 26S protease regulatory subunit 6A, putative
- PF3D7_1306400: 26S protease regulatory subunit 10B, putative; 26S proteasome AAA-ATPase subunit RPT4, putative
- PF3D7_1311500: 26S protease regulatory subunit 7, putative; 26S proteasome AAA-ATPase subunit RPT1, putative
- PF3D7_1251200: coronin
- PF3D7_0708400: heat shock protein 90
- PF3D7_0904600
- PF3D7_0730500: conserved Plasmodium protein, unknown function
- PF3D7_0811300
- PF3D7_0802100
- PF3D7_0823300
- PF3D7_0817300: conserved Plasmodium protein, unknown function, asparagine-rich antigen
- PF3D7_1007700
- PF3D7_1023000: conserved Plasmodium membrane protein, unknown function
- PF3D7_1123000: conserved Plasmodium protein, unknown function
- PF3D7_1123500: Golgi protein 2
- PF3D7_1142100
- PF3D7_1335100: merozoite surface protein 7
- PF3D7_1433400
- PF3D7_1470600: RAP21
- PF3D7_0108300
- PF3D7_0212100: conserved Plasmodium protein, unknown function
- PF3D7_0220800
- PF3D7_0502700: conserved Plasmodium protein, unknown function
- PF3D7_0628100: hect domain-containing protein 1, putative
- PF3D7_0628200: eukaryotic translation initiation factor 2-alpha kinase
- PF3D7_0630300: DNA polymerase epsilon catalytic subunit A, putative
- PF3D7_0923500: cyclin-dependent kinases regulatory subunit, putative
- PF3D7_1205500: zinc finger protein, putative
- PF3D7_1207000: conserved Plasmodium protein, unknown function
- PF3D7_1362400: calpain
